Conservation of the Ral-centered signaling network in mammals and flies
A Ral Guanine Exchange Factor-Ral Pathway Is Conserved in Drosophila melanogaster and Sheds New Light on the Connectivity of the Ral, Ras, and Rap Pathways. Gladys Mirey, et al. Mol Cell Biol. 2003 Feb;23(3):1112-1124. PMC140692, FIG. 2

Conservation of the Ral-centered signaling network in mammals and flies. Black arrows reflect protein-protein interactions as deciphered mainly by two-hybrid assays in the present study and elsewhere (see text for references). Gray arrows reflect functional data obtained in various mammalian cell lines and genetic interactions in Drosophila. In flies, the white arrow between Ras and RGL reflects a genetic interaction that does not fit with a linear functional path from one to the other. Preliminary data suggest a genetic interaction between fly Ral and RLIP. In mammals, a linear pathway goes from Ras to Ral, with no intervention of Rap, whereas in flies, Rap seems to activate a Ral pathway that interacts with Ras. In flies, dotted arrows reflect that the observed Ras-Rgl/Ral genetic interaction might be accounted for by the convergence of the Ras and the Ral pathways, with Ras using an effector that does not discriminate between the three effector loop mutations used in this work.

Possible Drosophila melanogaster genes, matched automatically to the figure's text: ras, Rgl, rai, Sec5, Rlip, Reps
